panaxadiol
Mus musculus, Comparative Toxicogenomics Database, MeSH C004564

Panaxadiol results in increased phosphorylation of protein:
- Gsk3b (PMID 32535096)

Interactions in context:
- [Xiao-Ke-An results in increased abundance of panaxadiol] which results in decreased activity of DPP4 protein (PMID 32535096)

Effects on cell and tissue processes:
- [panaxadiol results in decreased fat cell differentiation] which results in decreased lipid droplet formation, in 3T3-L1 Cells (PMID 32535096)
- [panaxadiol affects glycolipid metabolic process] which results in decreased abundance of Cholesterol, in 3T3-L1 Cells (PMID 32535096)
- [panaxadiol affects glycolipid metabolic process] which results in decreased abundance of Triglycerides, in 3T3-L1 Cells (PMID 32535096)
